Text mining of the figure suggests these Homo sapiens genes: AIMP2

Caption: Schematic diagram showing the protective mechanism of DPHC on PM2.5-induced skin damage. Skin exposed to PM2.5 generates excessive reactive oxygen species (ROS) production, which leads to mitochondrial dysfunction, endoplasmic reticulum (ER) stress, autophagy, and even apoptosis. However, DPHC triggers cytoprotective mechanism by blocking oxidative stress cellular components and inhibiting MAPK signaling apoptotic pathway.
Paper: Diphlorethohydroxycarmalol Attenuates Fine Particulate Matter-Induced Subcellular Skin Dysfunction. Ao Xuan Zhen, et al. Mar Drugs. 2019 Feb;17(2):95. PMC6410332, F7
Pathway figure: Schematic diagram showing the protective mechanism of DPHC on PM2.5-induced skin damage
